Spermine degradation in Escherichia coli (strain K12)

Class: Amine and polyamine degradation

Member: Spermidine N(1)-acetyltransferase, gene speG (b1584), UniProt P0A951, EC 2.3.1.57
  an alkane-alpha,omega-diamine + acetyl-CoA = an N-acetylalkane-alpha,omega-diamine + CoA + H(+) [RHEA:11116] PMID:33826189, PMID:7052085, PMID:8077207
  spermidine + acetyl-CoA = N(1)-acetylspermidine + CoA + H(+) [RHEA:28150] PMID:7052085, PMID:8077207, PMID:33826189
  spermidine + acetyl-CoA = N(8)-acetylspermidine + CoA + H(+) [RHEA:28270] PMID:7052085, PMID:8077207, PMID:33826189
  spermine + acetyl-CoA = N(1)-acetylspermine + CoA + H(+) [RHEA:33099] PMID:33826189, PMID:7052085, PMID:8077207
  Regulation: Heat shock, alkaline shift, ethanol treatment and poor nutrient availability produce increased concentrations of monoacetylated spermidine (PubMed:2061318). Inhibited by alkaline phosphatase, N(1),N(8)-bis(ethyl)spermidine (BESPD) and N(1),N(12)-bis(ethyl)spermidine (BESPM) (PubMed:6297970, PubMed:8077207).
  Location: Cytoplasm
  Evidence for the pathway: curator inference (PMID:10986239, PMID:7642535)
